15beta-Hydroxy-7alpha-mercapto-pregn-4-ene-3,20-dione 7-acetate
KEGG compound C14922

## Properties
- Formula: C23H32O4S
- Exact mass: 404.2021
- Mol weight: 404.56

## Cross-references
- PubChem: 17395920
- ChEBI: 79447
- J-GLOBAL: J2.790.719I
